MNXR193724: reaction in the MetaNetX namespace

Reaction: S-adenosyl-L-homocysteine + fucosterol + H(+) = S-adenosyl-L-methionine + 24-methylenecholesterol
Mass and charge balanced.
Compounds:
- S-adenosyl-L-homocysteine (MNXM1102167; chebi:57856), C14H20N6O5S, charge 0, SMILES NC1=NC=NC2=C1N=CN2[C@@H]1O[C@H](CSCC[C@H]([NH3+])C(=O)[O-])[C@@H](O)[C@H]1O
- fucosterol (MNXM1107486; chebi:27865), C29H48O, charge 0, SMILES C/C=C(\CC[C@@H](C)[C@H]1CC[C@H]2[C@@H]3CC=C4C[C@@H](O)CC[C@]4(C)[C@H]3CC[C@]12C)C(C)C
- H(+) (MNXM1; mnx:PROTON), H, charge 1, SMILES [H+]
- S-adenosyl-L-methionine (MNXM1363767; chebi:59789), C15H23N6O5S, charge 1, SMILES C[S+](CC[C@H]([NH3+])C(=O)[O-])C[C@H]1O[C@@H](N2C=NC3=C2N=CN=C3N)[C@H](O)[C@@H]1O
- 24-methylenecholesterol (MNXM734746; chebi:19812), C28H46O, charge 0, SMILES C=C(CC[C@@H](C)[C@H]1CC[C@H]2[C@@H]3CC=C4C[C@@H](O)CC[C@]4(C)[C@H]3CC[C@]12C)C(C)C
EC numbers: 2.1.1

The same reaction in each source database:
- MetaCyc RXN-22195: S-adenosyl-L-methionine + chalinasterol => S-adenosyl-L-homocysteine + fucosterol + H+
